SBML model, repository biomodels-net/path2models: ECM-receptor interaction

Organism: Homo sapiens
Annotated as: KEGG hsa04512, GO:0005201

Model of “ECM-receptor interaction” in “Homo sapiens (human)”
The extracellular matrix (ECM) consists of a complex mixture of structural and functional macromolecules and serves an important role in tissue and organ morphogenesis and in the maintenance of cell and tissue structure and function. Specific interactions between cells and the ECM are mediated by transmembrane molecules, mainly integrins and perhaps also proteoglycans, CD36, or other cell-surface-associated components. These interactions lead to a direct or indirect control of cellular activities such as adhesion, migration, differentiation, proliferation, and apoptosis. In addition, integrins function as mechanoreceptors and provide a force-transmitting physical link between the ECM and the cytoskeleton. Integrins are a family of glycosylated, heterodimeric transmembrane adhesion receptors that consist of noncovalently bound alpha- and beta-subunits.
Original Entry
KGML comment: “Creation date: Oct 19, 2010 14:15:03 +0900 (JST)”
KGML version was: 0.71

Compartments: ECM-receptor interaction (size 1)

Species
- LAM: symbol qual_LAM; KEGG hsa:10319; KEGG hsa:22798; KEGG hsa:284217; KEGG hsa:3908; KEGG hsa:3909; KEGG hsa:3910; KEGG hsa:3911; KEGG hsa:3912. Original Kegg Entry Description for “LAMC3, DKFZp434E202, OCCM”: laminin, gamma 3 Description for “LAMB4”: laminin, beta 4 Description for “LAMA1, LAMA, S-LAM-alpha”: laminin, alpha 1 Description for “LAMA2, LAMM”: laminin, alpha 2 Description for “LAMA3, BM600, E170, LAMNA, LOCS, lama3a”: laminin, alpha 3 Description for “LAMA4, DKFZp686D23145, LAMA3, LAMA4*-1”: laminin, alpha 4 Description for “LAMA5, KIAA1907”: laminin, alpha 5 Description for “LAMB1, CLM, MGC142015”: laminin, beta 1 Description for “LAMB2, LAMS, NPHS5”: laminin, beta 2 (laminin S) Description for “LAMB3, BM600-125KDA, FLJ9
- COL: symbol qual_COL; KEGG hsa:1277; KEGG hsa:1278; KEGG hsa:1280; KEGG hsa:1281; KEGG hsa:1282; KEGG hsa:1284; KEGG hsa:1286; KEGG hsa:1287. Original Kegg Entry Description for “COL1A1, OI4”: collagen, type I, alpha 1 Description for “COL1A2, OI4”: collagen, type I, alpha 2 Description for “COL2A1, ANFH, AOM, COL11A3, MGC131516, SEDC”: collagen, type II, alpha 1 Description for “COL3A1, EDS4A, FLJ34534”: collagen, type III, alpha 1 Description for “COL4A1, arresten”: collagen, type IV, alpha 1 Description for “COL4A2, DKFZp686I14213, FLJ22259”: collagen, type IV, alpha 2 Description for “COL4A4, CA44”: collagen, type IV, alpha 4 Description for “COL4A5, ASLN, ATS, CA54, MGC167109, MGC42377”: collagen, type IV, alpha 5 Description f
- DAG1: symbol qual_DAG1; KEGG hsa:1605; GeneID 1605; OMIM:128239; Ensembl ENSG00000173402; UniProt Q14118 DAG1; hgnc HGNC:2666. Original Kegg Entry Description for “DAG1, 156DAG, A3a, AGRNR, DAG, MDDGC7”: dystroglycan 1 (dystrophin-associated glycoprotein 1)
- TNXB: symbol qual_TNXB; KEGG hsa:3371; KEGG hsa:63923; KEGG hsa:7143; KEGG hsa:7148; GeneID 3371; GeneID 63923; GeneID 7143; GeneID 7148. Original Kegg Entry Description for “TNC, 150-225, GMEM, GP, HXB, JI, MGC167029, TN, TN-C”: tenascin C Description for “TNN, TN-W”: tenascin N Description for “TNR, MGC149328, TN-R”: tenascin R (restrictin, janusin) Description for “TNXB, HXBL, TENX, TN-X, TNX, TNXB1, TNXB2, TNXBS, XB, XBS”: tenascin XB
- GP6: symbol qual_GP6; KEGG hsa:51206; GeneID 51206; OMIM:605546; Ensembl ENSG00000088053; UniProt Q9HCN6 GP6; hgnc HGNC:14388. Original Kegg Entry Description for “GP6, BDPLT11, GPIV, GPVI, MGC138168”: glycoprotein VI (platelet)
- GP9: symbol qual_GP9; KEGG hsa:2815; GeneID 2815; OMIM:173515; Ensembl ENSG00000169704; UniProt P14770 GP9; hgnc HGNC:4444. Original Kegg Entry Description for “GP9, CD42a, GPIX”: glycoprotein IX (platelet)
- GP1BB: symbol qual_GP1BB; KEGG hsa:2812; GeneID 2812; OMIM:138720; Ensembl ENSG00000203618; UniProt P13224 GP1BB; hgnc HGNC:4440. Original Kegg Entry Description for “GP1BB, BDPLT1, BS, CD42C, GPIBB”: glycoprotein Ib (platelet), beta polypeptide
- GP1BA: symbol qual_GP1BA; KEGG hsa:2811; GeneID 2811; OMIM:606672; Ensembl ENSG00000185245; UniProt E7ES66 GP1BA; hgnc HGNC:4439. Original Kegg Entry Description for “GP1BA, BDPLT1, BDPLT3, BSS, CD42B, CD42b-alpha, DBPLT3, GP1B, GPIbA, MGC34595, VWDP”: glycoprotein Ib (platelet), alpha polypeptide
- GP5: symbol qual_GP5; KEGG hsa:2814; GeneID 2814; OMIM:173511; Ensembl ENSG00000178732; UniProt P40197 GP5; UniProt D1MER9 GP5; hgnc HGNC:4443. Original Kegg Entry Description for “GP5, CD42d”: glycoprotein V (platelet)
- VWF: symbol qual_VWF; KEGG hsa:7450; GeneID 7450; OMIM:613160; Ensembl ENSG00000110799; UniProt P04275 VWF; hgnc HGNC:12726. Original Kegg Entry Description for “VWF, F8VWF, VWD”: von Willebrand factor
- Hyaluronan: symbol qual_Hyaluronan; KEGG G02170. Original Kegg Entry Hyaluronan Mass: 395.3
- IBSP: symbol qual_IBSP; KEGG hsa:3381; GeneID 3381; OMIM:147563; Ensembl ENSG00000029559; UniProt P21815 IBSP; hgnc HGNC:5341. Original Kegg Entry Description for “IBSP, BNSP, BSP, BSP-II, SP-II”: integrin-binding sialoprotein
- VTN: symbol qual_VTN; KEGG hsa:7448; GeneID 7448; OMIM:193190; Ensembl ENSG00000255604; UniProt P04004 VTN; UniProt D9ZGG2; hgnc HGNC:12724. Original Kegg Entry Description for “VTN, V75, VN, VNT”: vitronectin
- SPP1: symbol qual_SPP1; KEGG hsa:6696; GeneID 6696; OMIM:166490; Ensembl ENSG00000118785; UniProt P10451 SPP1; UniProt B2RDA1 SPP1; UniProt Q4W597 SPP1; UniProt Q567T5 SPP1. Original Kegg Entry Description for “SPP1, BNSP, BSPI, ETA-1, MGC110940, OPN”: secreted phosphoprotein 1
- FN1: symbol qual_FN1; KEGG hsa:2335; GeneID 2335; OMIM:135600; Ensembl ENSG00000115414; UniProt P02751 FN1; UniProt Q6MZF4; UniProt Q6N084; UniProt E9PG29 FN1. Original Kegg Entry Description for “FN1, CIG, DKFZp686F10164, DKFZp686H0342, DKFZp686I1370, DKFZp686O13149, ED-B, FINC, FN, FNZ, GFND, GFND2, LETS, MSF”: fibronectin 1
- COMP: symbol qual_COMP; KEGG hsa:1311; KEGG hsa:7057; KEGG hsa:7058; KEGG hsa:7059; KEGG hsa:7060; GeneID 1311; GeneID 7057; GeneID 7058. Original Kegg Entry Description for “COMP, EDM1, EPD1, MED, MGC131819, MGC149768, PSACH, THBS5”: cartilage oligomeric matrix protein Description for “THBS1, THBS, THBS-1, TSP, TSP-1, TSP1”: thrombospondin 1 Description for “THBS2, TSP2”: thrombospondin 2 Description for “THBS3, MGC119564, MGC119565, TSP3”: thrombospondin 3 Description for “THBS4, TSP4”: thrombospondin 4
- ITGB3: symbol qual_ITGB3; KEGG hsa:3690; GeneID 3690; OMIM:173470; Ensembl ENSG00000178852; UniProt P05106 ITGB3; hgnc HGNC:6156. Original Kegg Entry Description for “ITGB3, BDPLT2, CD61, GP3A, GPIIIa, GT”: integrin, beta 3 (platelet glycoprotein IIIa, antigen CD61)
- ITGB1: symbol qual_ITGB1; KEGG hsa:3688; GeneID 3688; OMIM:135630; Ensembl ENSG00000150093; UniProt P05556 ITGB1; hgnc HGNC:6153. Original Kegg Entry Description for “ITGB1, CD29, FNRB, GPIIA, MDF2, MSK12, VLA-BETA, VLAB”: integrin, beta 1 (fibronectin receptor, beta polypeptide, antigen CD29 includes MDF2, MSK12)
- ITGA6: symbol qual_ITGA6; KEGG hsa:3655; GeneID 3655; OMIM:147556; Ensembl ENSG00000091409; UniProt P23229 ITGA6; hgnc HGNC:6142. Original Kegg Entry Description for “ITGA6, CD49f, DKFZp686J01244, FLJ18737, ITGA6B, VLA-6”: integrin, alpha 6
- ITGAV: symbol qual_ITGAV; KEGG hsa:3685; GeneID 3685; OMIM:193210; Ensembl ENSG00000138448; UniProt P06756 ITGAV; UniProt B7Z883 ITGAV; UniProt B7ZLX0 ITGAV; hgnc HGNC:6150. Original Kegg Entry Description for “ITGAV, CD51, DKFZp686A08142, MSK8, VNRA”: integrin, alpha V (vitronectin receptor, alpha polypeptide, antigen CD51)
- ITGA4: symbol qual_ITGA4; KEGG hsa:3676; GeneID 3676; OMIM:192975; Ensembl ENSG00000115232; UniProt P13612 ITGA4; hgnc HGNC:6140. Original Kegg Entry Description for “ITGA4, CD49D, IA4, MGC90518”: integrin, alpha 4 (antigen CD49D, alpha 4 subunit of VLA-4 receptor)
- HMMR: symbol qual_HMMR; KEGG hsa:3161; GeneID 3161; OMIM:600936; Ensembl ENSG00000072571; UniProt O75330 HMMR; hgnc HGNC:5012. Original Kegg Entry Description for “HMMR, CD168, IHABP, MGC119494, MGC119495, RHAMM”: hyaluronan-mediated motility receptor (RHAMM)
- CD47: symbol qual_CD47; KEGG hsa:961; GeneID 961; OMIM:601028; Ensembl ENSG00000196776; UniProt Q08722 CD47; hgnc HGNC:1682. Original Kegg Entry Description for “CD47, IAP, MER6, OA3”: CD47 molecule
- CD36: symbol qual_CD36; KEGG hsa:948; GeneID 948; OMIM:173510; Ensembl ENSG00000135218; UniProt P16671 CD36; UniProt A4D1B1; hgnc HGNC:1663. Original Kegg Entry Description for “CD36, BDPLT10, CHDS7, FAT, GP3B, GP4, GPIV, PASIV, SCARB3”: CD36 molecule (thrombospondin receptor)
- SV2: symbol qual_SV2; KEGG hsa:22987; KEGG hsa:9899; KEGG hsa:9900; GeneID 22987; GeneID 9899; GeneID 9900; OMIM:610291; OMIM:185861. Original Kegg Entry Description for “SV2C, MGC118874, MGC118875, MGC118876, MGC118877”: synaptic vesicle glycoprotein 2C Description for “SV2B, FLJ30413, FLJ42732, HsT19680, KIAA0735”: synaptic vesicle glycoprotein 2B Description for “SV2A, KIAA0736, SV2”: synaptic vesicle glycoprotein 2A
- SDC: symbol qual_SDC; KEGG hsa:6382; KEGG hsa:6383; KEGG hsa:6385; KEGG hsa:9672; GeneID 6382; GeneID 6383; GeneID 6385; GeneID 9672. Original Kegg Entry Description for “SDC1, CD138, SDC, SYND1, syndecan”: syndecan 1 Description for “SDC2, CD362, HSPG, HSPG1, SYND2”: syndecan 2 Description for “SDC4, MGC22217, SYND4”: syndecan 4 Description for “SDC3, SDCN, SYND3”: syndecan 3
- HSPG2: symbol qual_HSPG2; KEGG hsa:3339; GeneID 3339; OMIM:142461; Ensembl ENSG00000142798; UniProt P98160 HSPG2; hgnc HGNC:5273. Original Kegg Entry Description for “HSPG2, HSPG, PLC, PRCAN, SJA, SJS, SJS1”: heparan sulfate proteoglycan 2
- ITGB4: symbol qual_ITGB4; KEGG hsa:3691; GeneID 3691; OMIM:147557; Ensembl ENSG00000132470; UniProt P16144 ITGB4; UniProt A0AVL6 ITGB4; hgnc HGNC:6158. Original Kegg Entry Description for “ITGB4, CD104”: integrin, beta 4
- ITGB8: symbol qual_ITGB8; KEGG hsa:3696; GeneID 3696; OMIM:604160; Ensembl ENSG00000105855; UniProt P26012 ITGB8; UniProt Q9BUG9; hgnc HGNC:6163. Original Kegg Entry Description for “ITGB8”: integrin, beta 8
- ITGB6: symbol qual_ITGB6; KEGG hsa:3694; GeneID 3694; OMIM:147558; Ensembl ENSG00000115221; UniProt P18564 ITGB6; hgnc HGNC:6161. Original Kegg Entry Description for “ITGB6”: integrin, beta 6
- ITGB5: symbol qual_ITGB5; KEGG hsa:3693; GeneID 3693; OMIM:147561; Ensembl ENSG00000082781; UniProt P18084 ITGB5; hgnc HGNC:6160. Original Kegg Entry Description for “ITGB5, FLJ26658”: integrin, beta 5
- ITGA2B: symbol qual_ITGA2B; KEGG hsa:3674; GeneID 3674; OMIM:607759; Ensembl ENSG00000005961; UniProt P08514 ITGA2B; hgnc HGNC:6138. Original Kegg Entry Description for “ITGA2B, BDPLT2, CD41, CD41B, GP2B, GPIIb, GT, GTA, HPA3”: integrin, alpha 2b (platelet glycoprotein IIb of IIb/IIIa complex, antigen CD41)
- ITGB7: symbol qual_ITGB7; KEGG hsa:3695; GeneID 3695; OMIM:147559; Ensembl ENSG00000139626; UniProt P26010 ITGB7; hgnc HGNC:6162. Original Kegg Entry Description for “ITGB7”: integrin, beta 7
- ITGA11: symbol qual_ITGA11; KEGG hsa:22801; GeneID 22801; OMIM:604789; Ensembl ENSG00000137809; UniProt Q9UKX5 ITGA11; UniProt B3KTN6; hgnc HGNC:6136. Original Kegg Entry Description for “ITGA11, HsT18964”: integrin, alpha 11
- ITGA10: symbol qual_ITGA10; KEGG hsa:8515; GeneID 8515; OMIM:604042; Ensembl ENSG00000143127; UniProt O75578 ITGA10; hgnc HGNC:6135. Original Kegg Entry Description for “ITGA10, PRO827”: integrin, alpha 10
- ITGA9: symbol qual_ITGA9; KEGG hsa:3680; GeneID 3680; OMIM:603963; Ensembl ENSG00000144668; UniProt Q13797 ITGA9; UniProt Q8N6H6; hgnc HGNC:6145. Original Kegg Entry Description for “ITGA9, ALPHA-RLC, ITGA4L, RLC”: integrin, alpha 9
- ITGA8: symbol qual_ITGA8; KEGG hsa:8516; GeneID 8516; OMIM:604063; Ensembl ENSG00000077943; UniProt P53708 ITGA8; hgnc HGNC:6144. Original Kegg Entry Description for “ITGA8”: integrin, alpha 8
- ITGA7: symbol qual_ITGA7; KEGG hsa:3679; GeneID 3679; OMIM:600536; Ensembl ENSG00000135424; UniProt Q13683 ITGA7; UniProt Q4LE35; hgnc HGNC:6143. Original Kegg Entry Description for “ITGA7, FLJ25220”: integrin, alpha 7
- ITGA5: symbol qual_ITGA5; KEGG hsa:3678; GeneID 3678; OMIM:135620; Ensembl ENSG00000161638; UniProt P08648 ITGA5; hgnc HGNC:6141. Original Kegg Entry Description for “ITGA5, CD49e, FNRA, VLA5A”: integrin, alpha 5 (fibronectin receptor, alpha polypeptide)
- ITGA3: symbol qual_ITGA3; KEGG hsa:3675; GeneID 3675; OMIM:605025; Ensembl ENSG00000005884; UniProt P26006 ITGA3; hgnc HGNC:6139. Original Kegg Entry Description for “ITGA3, CD49C, FLJ34631, FLJ34704, GAP-B3, GAPB3, MSK18, VCA-2, VL3A, VLA3a”: integrin, alpha 3 (antigen CD49C, alpha 3 subunit of VLA-3 receptor)
- Focal adhesion: symbol qual_Focal_adhesion; KEGG hsa04510; GO:0005925. Original Kegg Entry Focal adhesion - Homo sapiens (human)
- ITGA1: symbol qual_ITGA1; KEGG hsa:3672; GeneID 3672; OMIM:192968; Ensembl ENSG00000213949; UniProt P56199 ITGA1; hgnc HGNC:6134. Original Kegg Entry Description for “ITGA1, CD49a, VLA1”: integrin, alpha 1
- CHAD: symbol qual_CHAD; KEGG hsa:1101; GeneID 1101; OMIM:602178; Ensembl ENSG00000136457; UniProt O15335 CHAD; hgnc HGNC:1909. Original Kegg Entry Description for “CHAD, SLRR4A”: chondroadherin
- RELN: symbol qual_RELN; KEGG hsa:5649; GeneID 5649; OMIM:600514; Ensembl ENSG00000189056; UniProt P78509 RELN; hgnc HGNC:9957; EC 3.4.21.-. Original Kegg Entry Description for “RELN, LIS2, PRO1598, RL”: reelin
- CD44: symbol qual_CD44; KEGG hsa:960; GeneID 960; OMIM:107269; Ensembl ENSG00000026508; UniProt P16070 CD44; UniProt O95370 CD44; UniProt B6EAT9 CD44; hgnc HGNC:1681. Original Kegg Entry Description for “CD44, CDW44, CSPG8, ECMR-III, HCELL, HUTCH-I, IN, LHR, MC56, MDU2, MDU3, MGC10468, MIC4, Pgp1”: CD44 molecule (Indian blood group)
- ITGA2: symbol qual_ITGA2; KEGG hsa:3673; GeneID 3673; OMIM:192974; Ensembl ENSG00000164171; UniProt P17301 ITGA2; hgnc HGNC:6137. Original Kegg Entry Description for “ITGA2, BDPLT9, BR, CD49B, GPIa, VLA-2, VLAA2”: integrin, alpha 2 (CD49B, alpha 2 subunit of VLA-2 receptor)
- AGRN: symbol qual_AGRN; KEGG hsa:375790; GeneID 375790; OMIM:103320; Ensembl ENSG00000188157; UniProt O00468 AGRN; hgnc HGNC:329. Original Kegg Entry Description for “AGRN, FLJ45064”: agrin
- undefined: symbol qual_undefined; KEGG hsa:3688; KEGG hsa:3672. Original Kegg Entry This species is a group, consisting of 2 components: ITGB1 ITGA1

Logical rules
- undefined: 
   inputs: COL (activates)
- undefined: 
   inputs: LAM (activates)
- undefined: 
   inputs: COL (activates)
- undefined: 
   inputs: LAM (activates)
- undefined: 
   inputs: CHAD (activates)
- undefined: 
   inputs: LAM (activates)
- undefined: 
   inputs: RELN (activates)
- undefined: 
   inputs: COMP (activates)
- undefined: 
   inputs: COL (activates)
- undefined: 
   inputs: FN1 (activates)
- undefined: 
   inputs: FN1 (activates)
- undefined: 
   inputs: SPP1 (activates)
- undefined: 
   inputs: FN1 (activates)
- undefined: 
   inputs: LAM (activates)
- undefined: 
   inputs: LAM (activates)
- undefined: 
   inputs: FN1 (activates)
- undefined: 
   inputs: VTN (activates)
- undefined: 
   inputs: TNXB (activates)
- undefined: 
   inputs: TNXB (activates)
- undefined: 
   inputs: SPP1 (activates)
- undefined: 
   inputs: COL (activates)
- undefined: 
   inputs: LAM (activates)
- undefined: 
   inputs: COL (activates)
- undefined: 
   inputs: COL (activates)
- undefined: 
   inputs: FN1 (activates)
- undefined: 
   inputs: SPP1 (activates)
- undefined: 
   inputs: VTN (activates)
- undefined: 
   inputs: FN1 (activates)
- undefined: 
   inputs: VTN (activates)
- undefined: 
   inputs: FN1 (activates)
- undefined: 
   inputs: VWF (activates)
- undefined: 
   inputs: SPP1 (activates)
- undefined: 
   inputs: TNXB (activates)
- undefined: 
   inputs: IBSP (activates)
- undefined: 
   inputs: COMP (activates)
- undefined: 
   inputs: VTN (activates)
- undefined: 
   inputs: FN1 (activates)
- undefined: 
   inputs: VWF (activates)
- undefined: 
   inputs: COMP (activates)
- undefined: 
   inputs: VTN (activates)
- undefined: 
   inputs: IBSP (activates)
- undefined: 
   inputs: SPP1 (activates)
- undefined: 
   inputs: FN1 (activates)
- undefined: 
   inputs: TNXB (activates)
- undefined: 
   inputs: COL (activates)
- undefined: 
   inputs: FN1 (activates)
- undefined: 
   inputs: LAM (activates)
- undefined: 
   inputs: VTN (activates)
- undefined: 
   inputs: LAM (activates)
- CD44: 
   inputs: COL (activates)
- CD44: 
   inputs: FN1 (activates)
- CD44: 
   inputs: LAM (activates)
- SDC: 
   inputs: COL (activates)
- SDC: 
   inputs: FN1 (activates)
- SDC: 
   inputs: COMP (activates)
- SDC: 
   inputs: TNXB (activates)
- SV2: 
   inputs: LAM (activates)
- CD36: 
   inputs: COMP (activates)
- undefined: 
   inputs: VWF (activates)
- GP6: 
   inputs: COL (activates)
- undefined: 
   inputs: LAM (activates)
- undefined: 
   inputs: AGRN (activates)
- undefined: 
   inputs: HSPG2 (activates)
- CD47: 
   inputs: COMP (activates)
- Hyaluronan: 
   inputs: CD44 (regulates)
- Hyaluronan: 
   inputs: HMMR (regulates)